SynGO synapse annotation of Pik3c3
Organism: Mus musculus
Type: Gene Ontology causal activity model
Rationale: Figure 2-4: monitoring SV endocytosis using Synaptophysin-pHluorin showed pharmacological inhibition of endosomal PI(3)P synthesis in hippocampal neurons caused impaired SV endocytosis in (stimulated) synapses. Authors conclude; "These data show that PI(3)P depletion perturbs SV endocytosis and reduces presynaptic release probability." As a control, selective inhibition of VPS34 by the well-established specific small molecule inhibitor VPS34IN1 (Bago et al, 2014, PMID:25177796; Ketel et al, 2016, PMID:26760201) effectively reduced somatic and synaptic PI(3)P to nearly undetectable levels (Figure S1).. Experimental description: M&M: "Mice used for all experiments (C57BL/6 strain) had a normal health and immune status and were regularly checked for standard pathogens."

Annotated activities:
1. activity of Pik3c3 [cell-based assay, electron microscopy, green fluorescent protein reporter gene assay, pharmacological assay: PMID 35318705]
   part of: synaptic vesicle endocytosis (occurs in hippocampal formation) [PMID 35318705]

Gene products: Pik3c3